Left side:
- 3-methylbutan-1-ol [isoamylol]: CHEBI:15837; formula C5H12O, charge 0; SMILES CC(C)CCO
- hexadecanoyl-CoA [palmitoyl-CoA(4−)]: CHEBI:57379; formula C37H62N7O17P3S, charge -4; SMILES CCCCCCCCCCCCCCCC(=O)SCCNC(=O)CCNC(=O)[C@H](O)C(C)(C)COP(=O)([O-])OP(=O)([O-])OC[C@H]1O[C@@H](n2cnc3c(N)ncnc32)[C@H](O)[C@@H]1OP(=O)([O-])[O-]
Right side:
- 3-methylbutyl hexadecanoate: CHEBI:235326; formula C21H42O2, charge 0; SMILES CCCCCCCCCCCCCCCC(=O)OCCC(C)C
- CoA [coenzyme A(4−)]: CHEBI:57287; formula C21H32N7O16P3S, charge -4; SMILES CC(C)(COP(=O)([O-])OP(=O)([O-])OC[C@H]1O[C@@H](n2cnc3c(N)ncnc32)[C@H](O)[C@@H]1OP(=O)([O-])[O-])[C@@H](O)C(=O)NCCC(=O)NCCS
Reaction SMILES (left to right): CC(C)CCO.CCCCCCCCCCCCCCCC(=O)SCCNC(=O)CCNC(=O)[C@H](O)C(C)(C)COP(=O)([O-])OP(=O)([O-])OC[C@H]1O[C@@H](N2C=NC3=C2N=CN=C3N)[C@H](O)[C@@H]1OP(=O)([O-])[O-]>>CCCCCCCCCCCCCCCC(=O)OCCC(C)C.CC(C)(COP(=O)([O-])OP(=O)([O-])OC[C@H]1O[C@@H](N2C=NC3=C2N=CN=C3N)[C@H](O)[C@@H]1OP(=O)([O-])[O-])[C@@H](O)C(=O)NCCC(=O)NCCS
Status: approved, chemically balanced.

Literature: PMID:17323080

These participants make up RHEA:85967: 3-methylbutan-1-ol + hexadecanoyl-CoA = 3-methylbutyl hexadecanoate + CoA
Specific form of: a medium-chain primary fatty alcohol + a fatty acyl-CoA = a medium-chain alcohol wax ester + CoA (RHEA:85935)
